# (Ala)1 (GlcNAc)2 (Gro)2 (ManNAc)1 (Rib-ol)1 (*)1 (P)3 (PP-Und)1
KEGG glycan G13177

Properties:
Composition: (Ala)1 (GlcNAc)2 (Gro)2 (ManNAc)1 (Rib-ol)1 (*)1 (P)3 (PP-Und)1

Reactions:
ATP + D-Alanine + beta-O-GlcNAcylated WTA <=> AMP + Diphosphate + G13177 (R12873, EC 6.1.1.13)

Pathways:
Teichoic acid biosynthesis (map00552)

References:
Brown S et al. Methicillin resistance in Staphylococcus aureus requires glycosylated wall teichoic acids. Proc Natl Acad Sci U S A 109:18909-14 (2012) PMID:23027967
van Dalen R et al. Wall Teichoic Acid in Staphylococcus aureus Host Interaction. Trends Microbiol 28:985-998 (2020) PMID:32540314
